mmu-miR-467f
Mus musculus, miRTarBase

Content: experimentally tested microRNA to target interactions; genes are those of the organism named

Weak evidence from HITS-CLIP, PMID 19536157 (6):
- Ddit4l (DNA-damage-inducible transcript 4-like)
- Plcl1 (phospholipase C-like 1)
- Zfand2a (zinc finger, AN1-type domain 2A)
- Diaph2 (diaphanous related formin 2)
- Alkbh5 (alkB homolog 5, RNA demethylase)
- Alkbh1 (alkB homolog 1, histone H2A dioxygenase)

Weak evidence from HITS-CLIP, PMID 21258322 (18):
Adamts9, Akap10, Appl1, Azi2, Ift56, Lonrf1, Mcam, Mtfr2, Nbeal1, Nploc4, Pfas, Prkcb, Ptpn2, Slc11a2, Tfcp2l1, Zfp516, Zfp839, Zfp963

Weak evidence from HITS-CLIP, PMID 23142080 (11):
Myt1l, Msr1, Kcnc2, Zfhx3, Plag1, Gtf2h2, Arid2, Gnb4, Ints6, Ehf, Btnl9

Weak evidence from HITS-CLIP, PMID 23597149 (8):
Abca6, Asb13, Fbxl17, Fhod1, Nfatc2, Pcdh15, Ubn2, Zbtb34

Weak evidence from HITS-CLIP, PMID 25083871 (113):
A630001G21Rik Adam9 Arhgef11 Arhgef33 Arid4b B3gnt2 Bcas1 Bltp3b Casz1 Ccdc82 Cd200r1 Cdc14a Cdk19 Cenpl Chic1 Cnr1 Crebrf Csrnp3 Cxcl5 Dennd4a Dmtn Dnm3 Drp2 Ehhadh Eif2s1
Ell2 Ereg Evi2b Fam169a Fech Fndc1 Foxq1 Fzd3 Gabpb2 Gfod1 Golt1a Gon7 Gpr85 Grb2 Gse1 Gsk3b Hecw1 Hif1an Hivep3 Id2 Igsf3 Ints8 Klf8 Klhl13 Loxl3
Mapk1 Mavs Mkx Mllt3 Mmp11 Mttp Nck2 Nodal Npr3 Nrf1 Oas1e Ogdh Opcml Pappa Paxbp1 Pcsk5 Pdf Pgm2l1 Pias1 Pik3ca Pira1 Pira2 Pitpnb Ppm1k Prkcd
Prl5a1 Pter Ptprk Rab3gap2 Rabgap1 Rai1 Rtp1 Rufy2 Scn2a Serpinb10 Slc28a3 Slc72a1 Spry1 Stard8 Sycp2 Tbc1d24 Tbx22 Tet2 Tmem161b Tnrc6b Tpte Trim12c Tspoap1 Ubap2l Ugt2b35
Usp29 Uty Vps26a Wbp4 Wtap Xiap Ythdc2 Zbtb39 Zbtb6 Zbtb7b Zfp169 Zfp518b Zfp872
